SynGO synapse annotation of Pcbp1
Organism: Rattus norvegicus
Type: Gene Ontology causal activity model
Rationale: PSDs were isolated from the forebrains of 30 days old untreated rats and analysed by mass spectrometry. "Poly(rC)-binding protein 1" is listed in table 1 as NCBI protein gi|6754994 from https://www.ncbi.nlm.nih.gov/protein/6754994 this maps to MGI:1345635 = uniprot identifier P60335. This is a mouse protein, so it appears the original publication used a multi-species database (which was not uncommon at time of publication). The matching identifier in rat genome database is RGD:1561319 and NCBI gene ID 500242.. Experimental description: 30-days-old rats; subspecies not specified.

Annotated activities:
1. activity of Pcbp1 [PMID 14532281]
   occurs in: postsynaptic density (part of forebrain) [PMID 14532281]

Gene products: Pcbp1